RBX1: innate immunity interactions
Curated in InnateDB. Organism: Homo sapiens.

CASP3 interacts with RBX1 (physical association). anti tag coimmunoprecipitation, kidney cell line, PMID 17217622; affinity chromatography technology, PMID 17217622
Complex of 3 interactors (physical association). anti tag coimmunoprecipitation, kidney cell line, PMID 10648623
Complex of 3 interactors (physical association). pull down, kidney cell line, PMID 11956208
Complex of 4 interactors (physical association). anti tag coimmunoprecipitation, embryonic kidney cell line, PMID 16357137
Complex of 4 interactors (physical association). anti tag coimmunoprecipitation, fibroblast, kidney, PMID 18203720
LRR1 physically interacts with RBX1 (physical interaction). anti tag coimmunoprecipitation, kidney cell line, PMID 15601820
RBX1 interacts with CUL1 (physical association). anti tag coimmunoprecipitation, kidney cell line, PMID 12417738; anti tag coimmunoprecipitation, kidney cell line, PMID 10648623; anti tag coimmunoprecipitation, epithelial cell, cervical cancer cell line, PMID 12609982; affinity chromatography technology, PMID 12706828; affinity chromatography technology, PMID 16123592; affinity chromatography technology, PMID 15448697; affinity chromatography technology, PMID 16759355; affinity chromatography technology, PMID 11956208; affinity chromatography technology, PMID 18826954; affinity chromatography technology, PMID 10713156; affinity chromatography technology, PMID 11483504; affinity chromatography technology, PMID 10748083; affinity chromatography technology, PMID 11861641; affinity chromatography technology, PMID 10648623; affinity chromatography technology, PMID 10230407; affinity chromatography technology, PMID 12609982; affinity chromatography technology, PMID 19933270; affinity chromatography technology, PMID 20832730; affinity chromatography technology, PMID 12481031; affinity chromatography technology, PMID 12684064; affinity chromatography technology, PMID 22474075; affinity chromatography technology, PMID 20638939; affinity chromatography technology, PMID 22767593; affinity chromatography technology, PMID 11027288; affinity chromatography technology, PMID 12904573; affinity chromatography technology, PMID 21169563; affinity chromatography technology, PMID 12504025; affinity chromatography technology, PMID 22405651; affinity chromatography technology, PMID 22822056
RBX1 interacts with CUL7 (physical association). anti tag coimmunoprecipitation, epithelial cell, cervical cancer cell line, PMID 12904573; affinity chromatography technology, PMID 16142236; affinity chromatography technology, PMID 16547496; affinity chromatography technology, PMID 12481031; affinity chromatography technology, PMID 23045529
RBX1 interacts with Cul1 (physical association). tandem affinity purification, embryonic kidney cell line, PMID 12684064
RBX1 interacts with FBXO2 (physical association). anti tag coimmunoprecipitation, fibroblast, kidney, PMID 18203720; affinity chromatography technology, PMID 18203720
RBX1 physically interacts with FEM1B (physical interaction). anti tag coimmunoprecipitation, kidney cell line, PMID 15601820
RBX1 physically interacts with VHL (physical interaction). anti tag coimmunoprecipitation, kidney cell line, PMID 15601820